Role of Lipids in Brain Injury and Diseases
Role of Lipids in Brain Injury and Diseases. Rao Muralikrishna Adibhatla, et al. Future Lipidol. ;2(4):403-422. PMC2174836, Figure 1

Activation of phospholipases (PLA2, PC-PLC, PI-PLC and PLD) following cerebral ischemia results in release of lipid second messengers 1,2-diacylglycerol (DAG), phosphatidic acid (PA), lyso-phosphatidic acid (lyso-PA), docosahexaenoic acid (DHA), and arachidonic acid (ArAc). PA and DAG can be readily inter-converted by phosphohydrolases and DAG-kinases. ArAc undergoes further metabolism by cyclooxygenases/lipoxygenases (COX/LOX) to generate important signaling and vasoactive eicosanoids. Free radicals are formed during ArAc metabolism by COX/LOX and free radical generation can be induced by eicosanoids. ArAc generates pro-inflammatory prostaglandins, leukotrienes, and thromboxanes as well as LOX-generated anti-inflammatory lipoxins. Through the LOX pathway, DHA is metabolized to anti-inflammatory resolvins and protectins, including 10,17S-docosatriene (Neuroprotectin D1), an endogenous neuroprotectant. B). Glycerophospholipid and sphingolipid relationship. Tumor necrosis factor-α (TNF-α) and interleukin-1 (IL-1) activate neutral sphingomyelinase (N-SMase) and acidic sphingomyelinase (A-SMase) through stimulation of PLA2 and PC-PLC and release of ArAc and DAG, respectively. N-SMase and A-SMase hydrolyze sphingomyelin (SM) to liberate ceramide. SM synthase transfers the phosphocholine head-group of PC to ceramide to form SM and DAG.
